Automatic matches of the figure's words to Homo sapiens gene names (unchecked): SEMA6D, CD36, FABP4, TNF, ARG1, PPARG

Caption: Illustration of the mTOR–Sema6D–PPARγ signaling pathway in controlling macrophage polarization toward anti-inflammatory (antitumorigenic) phenotype M2 via regulation of fatty acid uptake and metabolic reprogramming. mTOR is a critical molecule that controls SEMAD6 expression and regulates the metabolic status of the cell to promote polarization of macrophages. Association of c-Abl tyrosine kinase with SEMA6D with the PXXP region of the cytoplasmic SH3 domain promotes reverse signaling, enhanced by binding plexin-A4. As a result of SEMA6D-driven reverse signaling, PPARγ expression increases and primes metabolic reprogramming events such as fatty acid biosynthesis and fatty acid uptake pathways (CD36, Fabp4). SEMA6D–PPARγ signaling is indispensable for metabolic reprogramming. Abnormalities in this pathway account for impaired fatty acid uptake and metabolic reprogramming, leading to aberrant macrophage polarization. Inhibition of upstream mTOR1/2 with Torin1 or activity of c-Abl tyrosine kinase with dasatinib suppresses the expression of PPARγ and the anti-inflammatory signature genes Arg1 and Chi3l1. Similarly, mutation of the SH3 domain in SEMA6D or absence of SEMA6D accounts for defective anti-inflammatory macrophage polarization (low expression of anti-inflammatory signature genes: Retnla, Il10, and receptors Cd36, Fabp4) along with exaggerated inflammatory responses (IL-12p40, TNF, IL-6). mTOR1/2: mammalian target of rapamycin 1/2; PPARγ: peroxisome proliferator-activated receptor gamma; RXR: retinoid X receptor; PPRE: peroxisome proliferator hormone response elements; LXRα: liver X receptor alpha; Arg1: arginase 1; Chi3l1: chitinase 3 like-1; Retnla: resistin-like molecule alpha; CD36: receptor for lipoproteins; Fabp4: Lp: lipoproteins; FA: fatty acids; LCFA: long-chain fatty acids; BMDMs: bone marrow-derived macrophages. ⟙—inhibition; ↑—upregulation; ↓—downregulation
Paper: Semaphorin 6 Family—An Important Yet Overlooked Group of Signaling Proteins Involved in Cancerogenesis. Wiktor Wagner, et al. Cancers (Basel). 2023 Dec;15(23). PMC10705753, F3
Pathway figure: Illustration of the mTOR–Sema6D–PPARG signaling pathway in controlling macrophage polarization toward anti-inflammatory (antitumorigenic) phenotype M2 via regulation of fatty acid uptake and metabolic reprogramming
